Organism: Citrobacter koseri (strain ATCC BAA-895 / CDC 4225-83 / SGSC4696)

Member: Glutarate 2-hydroxylase, gene glaH (CKO_04006), UniProt A8ANL5, EC 1.14.11.64
  glutarate + 2-oxoglutarate + O2 => (S)-2-hydroxyglutarate + succinate + CO2 [RHEA:13821]
  Cofactors: Fe(2+)
  Evidence for the pathway: by sequence model
Member: Gamma-aminobutyraldehyde dehydrogenase, gene patD (CKO_01478), UniProt A8AGJ9, EC 1.2.1.19, 1.2.1.-
  4-aminobutanal + NAD(+) + H2O => 4-aminobutanoate + NADH + 2 H(+) [RHEA:19105]
  5-aminopentanal + NAD(+) + H2O => 5-aminopentanoate + NADH + 2 H(+) [RHEA:61632]
  Evidence for the pathway: by sequence model

Pathway: Amino-acid degradation in Citrobacter koseri (strain ATCC BAA-895 / CDC 4225-83 / SGSC4696).
